C1y-C4a:C1x-*:C1x+O1a-C1b+O4a; N2x-N1a:C2y-*:C1y-C1c
KEGG reaction class RC03062 (atom-type changes at the reaction centre, the different atoms and the matched atoms)

## Substrate-product pairs
  L-Aspartate 4-semialdehyde / (2S,4S)-4-Hydroxy-2,3,4,5-tetrahydrodipicolinate

## Reactions
  L-Aspartate 4-semialdehyde + Pyruvate <=> (2S,4S)-4-Hydroxy-2,3,4,5-tetrahydrodipicolinate + H2O (R10147)

## Pathways
  Monobactam biosynthesis (rn00261)
  Lysine biosynthesis (rn00300)
  Metabolic pathways (rn01100)
  Biosynthesis of secondary metabolites (rn01110)
  Microbial metabolism in diverse environments (rn01120)
  Biosynthesis of amino acids (rn01230)

## Orthologs
  4-hydroxy-tetrahydrodipicolinate synthase [EC:4.3.3.7] (K01714)
